Organism: Shewanella denitrificans OS217
Source: RegPrecise 3
Regulator type: Transcription factor
Regulation mode: repressor
Size: 2 genes in 1 operons
Method: comparative genomics reconstruction; positions are relative to the first gene's start codon

Regulated operons:
Operon mexE-mexF
  Sites: AAATTACCAATCGGTACAAA at -119 (score 5.8); ATCATACCGACCGGTACAAA at -70 (score 5.2)
  mexE (Sden_3079): RND multidrug efflux membrane fusion protein MexE
  mexF (Sden_3080): Acriflavin resistance protein

Regulon: SO3494 regulon
Biological process: Multidrug resistance
Regulator family: TetR
Regulator locus tag: Sden_3078
Regulog: SO3494 - Shewanellaceae
